MNXR173514: mannitol:NAD+ 1-oxidoreductase

Reaction: NADH + H(+) + beta-D-mannose = D-mannitol + NAD(+)
Mass and charge balanced.
EC numbers: 1.1.1.255 (mannitol dehydrogenase)

The same reaction in each source database:
- ModelSEED rxn15659 (mannitol:NAD+ 1-oxidoreductase; R07135): NAD + D-Mannitol = NADH + H+ + beta-D-Mannose
